EC 1.1.1.298: 3-hydroxypropionate dehydrogenase (NADP+) (BRENDA) (part 2 of 2)

Protein in Thermus thermophilus: TTHA0237 (Q5SLQ6) [Hoover 2013]
Natural substrates and products in Thermus thermophilus: 3-hydroxypropanoate + NADP+ -> malonate semialdehyde + NADPH + H+ [Hoover 2013]
Cofactors in Thermus thermophilus: NADP+ [Hoover 2013]
Names used in Thermus thermophilus: 3-HIBADH [Hoover 2013]

Protein in Chloroflexus aurantiacus DSM 635: mcr (Q6QQP7) (gene mcr) [Rathnasingh 2012]
Natural substrates and products in Chloroflexus aurantiacus DSM 635: malonate semialdehyde + NADPH + H+ -> 3-hydroxypropionate + NADP+ [Rathnasingh 2012]; the malonyl-CoA reductase, MCR, from Chloroflexus aurantiacus is bifunctional, it forms malonyl-CoA from malonyl-semialdehyde, EC 1.2.1.75, and subsequently catalyzes the formation of 3-hydroxypropionate, EC 1.1.1.298 [Rathnasingh 2012]

Protein in Erythrobacter dokdonensis DSW-74: A0A1A7BFR5 (Porphyrobacter dokdonensis) [Son 2020]
Natural substrates and products in Erythrobacter dokdonensis DSW-74: malonate semialdehyde + NADPH + H+ -> 3-hydroxypropanoate + NADP+ [Son 2020]
Substrates and products in Erythrobacter dokdonensis DSW-74: the bifunctional malonyl-CoA reductase catalyzes the formation of malonate semialdehyde from malonyl-CoA, EC 1.2.1.75, and the reduction of malonate semialdehyde to 3-hydroxypropionate, molecular mechanism of the conversion of malonyl-CoA to 3-HP in the bacterial 3-HP pathway, substrate binding docking simulations, overview [Son 2020]

Protein in Thermus thermophilus HB8 / ATCC 27634 / DSM 579: TTHA0237 (Q5SLQ6) [Hoover 2013]
Natural substrates and products in Thermus thermophilus HB8 / ATCC 27634 / DSM 579: 3-hydroxypropanoate + NADP+ -> malonate semialdehyde + NADPH + H+ [Hoover 2013]

Protein in Bacillus cereus ATCC 14579: gene MmsB; MmsB gene [Yao 2009]

References:
[Yao 2009] Yao, T.; Xu, L.; Ying, H.; Huang, H.; Yan, M. The catalytic property of 3-hydroxyisobutyrate dehydrogenase from Bacillus cereus on 3-hydroxypropionate (2009), Appl. Biochem. Biotechnol., 160, 694-703.
[Rathnasingh 2012] Rathnasingh, C.; Raj, S.M.; Lee, Y.; Catherine, C.; Ashok, S.; Park, S. Production of 3-hydroxypropionic acid via malonyl-CoA pathway using recombinant Escherichia coli strains (2012), J. Biotechnol., 157, 633-640.
[Hoover 2013] Hoover, G.J.; Jorgensen, R.; Rochon, A.; Bajwa, V.S.; Merrill, A.R.; Shelp, B.J. Identification of catalytically important amino acid residues for enzymatic reduction of glyoxylate in plants (2013), Biochim. Biophys. Acta, 1834, 2663-2671.
[Son 2020] Son, H.F.; Kim, S.; Seo, H.; Hong, J.; Lee, D.; Jin, K.S.; Park, S.; Kim, K.J. Structural insight into bi-functional malonyl-CoA reductase (2020), Environ. Microbiol., 22, 752-765 .